# DTX3L-PARP9 complex

Organism: Homo sapiens
Source: CORUM
Cell line: HEK293T cells
Purification: coimmunoprecipitation
Reference: PMID 26479788

mediates ubiquitination of both host histones and viral proteases to enhance IFN-dependent immunity and thereby control viral infection.

Subunits (2):
- DTX3L (deltex E3 ubiquitin ligase 3L): E3 ubiquitin-protein ligase DTX3L
- PARP9 (poly(ADP-ribose) polymerase family member 9): Protein mono-ADP-ribosyltransferase PARP9

Synonyms: PARP9-DTX3L complex
Functions: protein ubiquitination; defense response to virus
